# LTBR
Type: protein
Organism: Homo sapiens
Identifier: P36941
Protein name: Tumor necrosis factor receptor superfamily member 3

Targets:
LTBR up-regulates B_cell_maturation (phenotype) (indirect). PMID 17633025
LTBR up-regulates Lymphoma (phenotype) (indirect). PMID 17633025
LTBR up-regulates the activity of TRAF2 by binding. PMID 12571250